# 3-ketodihydrosphingosine reductase TSC10 (gene TSC10, UniProt P0CR37, HMDBP13360); also called 3-dehydrosphinganine reductase, KDS reductase

Organism: Cryptococcus deneoformans B-3501A
EC: 1.1.1.102
Specific function: Catalyzes the reduction of 3-ketodihydrosphingosine (KDS) to dihydrosphingosine (DHS).
Domains: adh_short (PF00106)

## Pathways
sphingolipid metabolism

## Gene Ontology
Biological process: sphingolipid metabolic process
Cellular component: endoplasmic reticulum membrane; integral to membrane
Molecular function: 3-dehydrosphinganine reductase activity

## References
PMID 15653466